# AT1G12100, Bifunctional inhibitor/lipid-transfer protein/seed storage 2S albumin superfamily protein (Arabidopsis thaliana)

Lipid-related gene in the LIPID MAPS Proteome Database (LMP009920). Gene ID 837762. UniProt F4IC43.

Synonyms: F12F1.2; F12F1_2
Domains: Bifunctional inhibitor/plant lipid transfer protein/seed storage helical domain; Hydrophobic seed protein